Caption: Drug-loaded nanocarrier internalization into the cells and releasing the drugs with control manner (Pathway A). Easily pumping out of free drugs by drug efflux transporters with low cytotoxic effects (Pathway B).
Paper: Needle-shaped amphoteric calix[4]arene as a magnetic nanocarrier for simultaneous delivery of anticancer drugs to the breast cancer cells. Mahdi Rahimi, et al. Int J Nanomedicine. 2019;14:2619-2636. PMC6472283, F17
Pathway figure: Drug-loaded nanocarrier internalization into the cells and releasing the drugs with control manner (Pathway A)
